Gentamicin C2 <=> Gentamicin C2a
KEGG reaction R11300

## Equation
Gentamicin C2 <=> Gentamicin C2a

## Compounds
  Gentamicin C2 (C02033, C20H41N5O7)
  Gentamicin C2a (C21270, C20H41N5O7)

## Substrate-product pairs
  Gentamicin C2 / Gentamicin C2a (RC03410)

## Pathways
  Neomycin, kanamycin and gentamicin biosynthesis (map00524)
  Biosynthesis of secondary metabolites (map01110)

## Orthologs
  JI-20B transaminase / epimerase (genB2, K20597)
